C1c-C4a:C5a-*:C1a+O1a-C1a+O4a
KEGG reaction class RC02641 (atom-type changes at the reaction centre, the different atoms and the matched atoms)

Substrate-product pairs:
Acetaldehyde / Acetoin
Acetaldehyde / (R)-Acetoin

Reactions:
Acetoin + D-Ribose 5-phosphate <=> Acetaldehyde + 1-Deoxy-D-altro-heptulose 7-phosphate (R02345)
Acetoin + CoA + NAD+ <=> Acetaldehyde + Acetyl-CoA + NADH + H+ (R09524)
(R)-Acetoin + CoA + NAD+ <=> Acetaldehyde + Acetyl-CoA + NADH + H+ (R13177)
